A compound

Properties
  Formula: C21H28N6O18P3
  Exact mass: 745.0673
  Mol weight: 745.40

Reactions
  NADP+ + Nicotinate <=> Nicotinamide + this compound (R00119, EC 2.4.99.20)
  2'-Phospho-cyclic ADP-ribose + Nicotinate + H+ <=> this compound (R10632, EC 2.4.99.20)

Pathways
  Calcium signaling pathway (map04020)
  Pancreatic secretion (map04972)

Classification
  Phytochemical compounds > Alkaloids > Alkaloids derived from nicotinic acid > Pyridine alkaloids

This compound is Nicotinic acid adenine dinucleotide phosphate.
KEGG compound C13051
Also called: Nicotinate-adenine dinucleotide phosphate; NAADP

Cross-references
  CAS: 5502-96-5
  PubChem: 583440
  ChEBI: 76072
  KNApSAcK: C00007537
  PDB-CCD: DN4[PDBj]
  J-GLOBAL: J634.565D
